Hexosyl ceramide
================

SwissLipids class SLM:000399707.
Abbreviation: HexCer
Synonyms: N-acyl-sphingoid base-1-O-hexosyl
Parent class: Ceramides and derivatives; Glycosphingolipids
ChEBI: CHEBI:62941
Subclasses: Glucosyl ceramide (iso-d17:1(4E)); Galactosyl ceramide (d18:1(4E)); Glucosyl ceramide (d18:1(4E)); Glucosyl ceramide (d16:1(4E)); Glucosyl ceramide (d15:1(4E)); Glucosyl ceramide (d14:1(4E)); Glucosyl ceramide (d20:1(4E)); Glucosyl ceramide (t18:0); Galactosyl ceramide (d18:0); Glucosyl ceramide (d18:0); Glucosyl ceramide (iso-t17:0)
Lipid structures in the class: 875